Itm2b (MGI:MGI:1309517)
Organism: Mus musculus
Type: Gene Ontology causal activity model

Annotated activities:
- Itm2b has ATP binding [direct assay: PMID 10679242]
- Itm2b acts causally upstream of or within extrinsic apoptotic signaling pathway in absence of ligand [direct assay: PMID 12082633]
- Itm2b has protein binding; input Bcl2 [physical interaction: PMID 12082633]